Pathway figure: Overview of Cyclin D1 regulation in ADC of uterine cervix
Paper: ≤ Cyclin D1 protein affecting global women’s health by regulating HPV mediated adenocarcinoma of the uterine cervix. Richa Tripathi, et al. Sci Rep. 2019;9:5019. PMC6430791, Figure 1
Automatic matches of the figure's words to Homo sapiens gene names (unchecked): NOTCH1, CCND1, NOTCH4, NOTCH3, NOTCH2

Caption: Overview of Cyclin D1 regulation in ADC of uterine cervix. Notch-3 and JAG1 along with HPV-16 signals activates Notch signaling pathway by binding of Notch-3 with JAG1. The NICD domain of Notch-3 further translocates to nucleus and along with signals of HPV-16 resulted in upregulated transcription and translation of Cyclin D1 in the nucleus which regulates cell cycle in ADC of uterine cervix. NICD, Notch Intracellular domain.
